Organism: Homo sapiens

Regulation collected from pathway and interaction resources:
- Signalling regulators without a cited paper, each activates [this gene product]: CALCA [KEGG]
- SP1 (Transcription factor Sp1) induces transcription of [this gene product] [ExTRI, TRRUST, DoRothEA confidence D; PMID 18990686, 20159940, 21056687, 22172574, 24122978]
- AR (Androgen receptor) regulates transcription of [this gene product] [HTRIdb; PMID 20610535]
- FOXP3 (Forkhead box protein P3) regulates transcription of [this gene product] [HTRIdb; PMID 20554955]
- HIF1A (Hypoxia-inducible factor 1-alpha) regulates transcription of [this gene product] [HTRIdb; PMID 19828020]
- Binding partners, no direction known: CREB1 [KEGG]; FOS [KEGG]; NFATC1 [KEGG]; [this gene product] [DIP, HINT, HPRD, IntAct, Lit-BM-17; PMID 16501047, 19240214, 11734551, 12466020]

Intercellular roles and location: cell surface, intracellular, plasma membrane, receptor, transmembrane, transporter

Target: SLC31A1
Identifier: O15431
Protein name: High affinity copper uptake protein 1